Schematic representation of the linkage between SAMe, SAH, sarcosine metabolic pathway and methionine cycle
Sarcosine is a prostate epigenetic modifier that elicits aberrant methylation patterns through the SAMe‐Dnmts axis. Vladislav Strmiska, et al. Mol Oncol. 2019 May;13(5):1002-1017. PMC6487735, F1

Schematic representation of the linkage between SAMe, SAH, sarcosine metabolic pathway and methionine cycle. Sarcosine can either be taken up or formed from dimethylglycine (DMG) by DMGDH (EC 1.5.8.4). Alternatively, sarcosine can be formed from glycine by GNMT (EC 2.1.1.20). Sarcosine can be N‐demethylated by SARDH (EC 1.5.8.3) or PIPOX (EC 1.5.3.1) to glycine with the latter providing the methyl‐donor, SAMe, in the methionine cycle. Finally, SAMe is demethylated into SAH, which is associated with the methylation of an acceptor (R) into RCH 3. EC, enzyme classification number of the International Union of Biochemistry.

Text mining of the figure suggests these Homo sapiens genes: DMGDH, GNMT, SARDH, PIPOX
